Ltk
Organism: Mus musculus
Protein name: Leukocyte tyrosine kinase receptor

Ligands in cell-cell communication lists:
- Alkal1 (ALK and LTK ligand 1): listed by ConnectomeDB2025; inferred from the human pair; PMID 26630010, 34646012
- Alkal2 (ALK and LTK ligand 2): listed by ConnectomeDB2025; inferred from the human pair; PMID 26630010, 34646012